Curated model of A. baumannii ATCC 19606 (BioModels MODEL2406250008): Citrate cycle (TCA cycle); rn00620 Pyruvate metabolism; rn00630 Glyoxylate and dicarboxylate metabolism; rn00680 Methane metabolism; rn00710 Carbon fixation in photosynthetic organisms; rn00720 Carbon fixation pathways in prokaryotes; rn01100 Metabolic pathways; rn01110 Biosynthesis of secondary metabolites; rn01120 Microbial metabolism in diverse environments; rn01200 Carbon metabolism
Organism: Acinetobacter baumannii ATCC 19606 = CIP 70.34 = JCM 6841
1 reaction and 1 gene.

reaction | equation | compartment | EC | gene rule | PMID
R00342: (S)-malate:NAD+ oxidoreductase | (S)-Malate + NAD+ <=> NADH + Oxaloacetate + H+ | cytoplasm | 1.1.1.37, 1.1.1.299 | PROKKA_01623 | -